A KEGG ortholog group

Reactions catalysed:
UDP-glucose + Zeatin <=> UDP + O-beta-D-Glucosylzeatin (R02118)

Pathways:
Zeatin biosynthesis (map00908)
Biosynthesis of secondary metabolites (map01110)

Functional classification:
Enzymes > 2. Transferases > 2.4  Glycosyltransferases > 2.4.1  Hexosyltransferases > 2.4.1.203  trans-zeatin O-beta-D-glucosyltransferase

Name of this ortholog: zeatin O-glucosyltransferase
KEGG ortholog K13492
Symbol: ZOG1
EC: 2.4.1.203

Cross-references:
GO: 0050403
CAZy: GT1

References:
Martin RC et al. Isolation of a cytokinin gene, ZOG1, encoding zeatin O-glucosyltransferase from Phaseolus lunatus. Proc Natl Acad Sci U S A 96:284-9 (1999) PMID:9874810
